Pathway: selenocysteinyl-tRNA(Sec) biosynthesis
Organism: Methanocella arvoryzae (strain DSM 22066 / NBRC 105507 / MRE50)

Class: Aminoacyl-tRNA biosynthesis

Sub-pathway: L-seryl-tRNA(Sec) from L-serine and tRNA(Sec)
Step 1 of 1: Serine--tRNA ligase, gene serS (UNCMA_29570), UniProt Q0W8S5, EC 6.1.1.11
  tRNA(Ser) + L-serine + ATP = L-seryl-tRNA(Ser) + AMP + diphosphate + H(+) [RHEA:12292]
  tRNA(Sec) + L-serine + ATP = L-seryl-tRNA(Sec) + AMP + diphosphate + H(+) [RHEA:42580]
  Location: Cytoplasm
  Evidence for the pathway: by sequence model
